myo6a (ZFIN:ZDB-GENE-040819-2)
Organism: Danio rerio
Type: Gene Ontology causal activity model

Annotated activities:
- myo6a acts causally upstream of or within artery morphogenesis [mutant phenotype: PMID 20434959]
- myo6a acts causally upstream of or within angioblast cell migration from lateral mesoderm to midline [mutant phenotype: PMID 20434959]